Pathway: polypeptide chain elongation
Organism: Leptospira interrogans serogroup Icterohaemorrhagiae serovar copenhageni (strain Fiocruz L1-130)

Class: Protein biosynthesis

Member: Elongation factor P, gene efp (LIC_20228), UniProt P0C099
  Location: Cytoplasm
  Function: Involved in peptide bond synthesis. Stimulates efficient translation and peptide-bond synthesis on native or reconstituted 70S ribosomes in vitro. Probably functions indirectly by altering the affinity of the ribosome for aminoacyl-tRNA, thus increasing their reactivity as acceptors for peptidyl transferase.
  Evidence for the pathway: by sequence model
